Curated chemical-gene interactions, Comparative Toxicogenomics Database
Organism: organism not stated

The compound results in decreased activity of protein:
- ACHE, BCHE (PMID 20412789)
- CYP1A2, CYP3A4 (PMID 17936932)

The compound results in increased phosphorylation of protein:
- ACHE, BCHE (PMID 20412789)

Interactions in context:
- [the compound results in decreased activity of ACHE protein] which results in increased abundance of Acetylcholine (PMID 21948870)
- the compound binds to and results in decreased activity of AR protein (PMID 24055644)

Effects on cell and tissue processes:
- the compound affects endocrine signaling (PMID 26988364)
- the compound results in increased positive regulation of intracellular estrogen receptor signaling pathway (PMID 26515782)
- the compound affects regulation of tolerance induction dependent upon immune response (PMID 26988364)

Compound: Pesticides (MeSH D010575)
